phospholipid biosynthesis I

Organism: Mus musculus
Source: MouseCyc (gene list; steps from MetaCyc)

Identifier: PHOSLIPSYN-PWY
Pathway class: Phospholipid Biosynthesis
Sub-pathways: cardiolipin biosynthesis III; CDP-diacylglycerol biosynthesis II; phosphatidylserine and phosphatidylethanolamine biosynthesis I; cardiolipin biosynthesis I; CDP-diacylglycerol biosynthesis I
Linked pathways: sn-glycerol 3-phosphate -> TRANS-ENZRXN-22; glycerone phosphate -> glycolysis I (from glucose 6-phosphate)
Expected taxonomic range: Enterobacterales
Key reactions: cardiolipin synthase; cardiolipin synthase

Reactions in order:
[CDP-diacylglycerol biosynthesis II]
1. glycerone phosphate + NAD(P)H + H+ => sn-glycerol 3-phosphate + NAD(P)+ (EC 1.1.1.94; GLYC3PDEHYDROGBIOSYN-RXN)
2. an acyl-[acyl-carrier protein] + sn-glycerol 3-phosphate => a 2-lysophosphatidate + a soluble [acyl-carrier protein] (EC 2.3.1.15; RXN-10462)
3. a 2-lysophosphatidate + an acyl-[acyl-carrier protein] => a phosphatidate + a soluble [acyl-carrier protein] (EC 2.3.1.51; 1-ACYLGLYCEROL-3-P-ACYLTRANSFER-RXN)
4. CTP + a phosphatidate + H+ => a CDP-diacylglycerol + diphosphate (EC 2.7.7.41; CDPDIGLYSYN-RXN)
[phosphatidylserine and phosphatidylethanolamine biosynthesis I]
5. a CDP-diacylglycerol + L-serine => CMP + a phosphatidylserine + H+ (EC 2.7.8.8; PHOSPHASERSYN-RXN)
6. a phosphatidylserine + H+ => a phosphatidylethanolamine + CO2 (EC 4.1.1.65; PHOSPHASERDECARB-RXN)
[cardiolipin biosynthesis III]
7. a CDP-diacylglycerol + sn-glycerol 3-phosphate => CMP + a phosphatidylglycerophosphate + H+ (EC 2.7.8.5; PHOSPHAGLYPSYN-RXN)
8. a phosphatidylglycerophosphate + H2O => a phosphatidylglycerol + phosphate (EC 3.1.3.27; PGPPHOSPHA-RXN)
9. a phosphatidylethanolamine + a phosphatidylglycerol => a cardiolipin + ethanolamine (EC 2.7.8.41; RXN0-7012)
[cardiolipin biosynthesis I]
10. 2 phosphatidylglycerol => a cardiolipin + glycerol (EC 2.7.8.41; CARDIOLIPSYN-RXN)
   follows step 8
[CDP-diacylglycerol biosynthesis I]
11. an acyl-CoA + sn-glycerol 3-phosphate => a 2-lysophosphatidate + coenzyme A (EC 2.3.1.15; RXN-1381)
   follows step 1
12. an acyl-CoA + a 2-lysophosphatidate => a phosphatidate + coenzyme A (EC 2.3.1.51; RXN-1623)

Genes (20): Gpat2, Gpam, Lclat1, Gpat3, Agpat1, Agpat4, Agpat3, Agpat5, Gpat4, Agpat2, Lpcat4, Cds1, Cds2, Pgs1, Crls1, Pisd-ps2, Pisd-ps3, Pisd, Ptdss1, Ptdss2
